Glycan: 9-O-Acetyl-GT2
KEGG glycan G00184
Also called: 9-O-Ac-GT2; (Gal)1 (GalNAc)1 (Glc)1 (Neu5Ac)2 (Neu5Ac9Ac)1 (Cer)1

Properties
* Mass: 1443.3 (Cer)
* Composition: (Gal)1 (GalNAc)1 (Glc)1 (Neu5Ac)2 (Neu5Ac9Ac)1 (Cer)1

Cross-references
* CCSD
* GlyTouCan: G08624VL
* JCGGDB: JCGG-STR031345
* GlycoEpitope: EP0065

References
* Waki H et al. A new O-acetylated trisialoganglioside, 9-O-acetyl GT2, in cod brain. J Biochem (Tokyo) 114:459-62 (1993) PMID:8276754
* Kohla G et al. Gangliosides with O-acetylated sialic acids in tumors of neuroectodermal origin. Neurochem Res 27:583-92 (2002) PMID:12374193
